Measured equilibrium constants and enthalpies of enzyme-catalysed reactions
D-alanine(aq) + 2-oxoglutarate(aq) = pyruvate(aq) + D-glutamate(aq)
  Martinez-Carrion M.; Jenkins W.T.; J. Biol. Chem.; 240 3538 (1965). Method: spectrophotometry. Buffer: Tris (0.067 mol dm-3).
  - K' 0.59, T 310.15 K, pH 8.3, rating B

Thermodynamics of the reactions of D-alanine transaminase (EC 2.6.1.21), NIST TECRDB.